EC 2.3.1.15: glycerol-3-phosphate 1-O-acyltransferase (BRENDA) (part 6 of 8)
Reaction: acyl-CoA + sn-glycerol 3-phosphate = CoA + 1-acyl-sn-glycerol 3-phosphate

Li, C.; Pan, L.; Wang, Y.; Wang, J.; Ding, Z. Codon bias of the gene for chloroplast glycerol-3-phosphate acyltransferase in Camellia sinensis (L.) O. Kuntze (2014), Biochem. Syst. Ecol., 55, 212-218.
Organisms: Camellia sinensis
Protein: S5W1E8
Natural substrates and products: acyl-CoA + sn-glycerol 3-phosphate -> CoA + 1-acyl-sn-glycerol 3-phosphate
Localisation: chloroplast
Names used: glycerol-3-phosphate acyltransferase; GPAT

Faris, R.; Fan, Y.Y.; De Angulo, A.; Chapkin, R.S.; deGraffenried, L.A.; Jolly, C.A. Mitochondrial glycerol-3-phosphate acyltransferase-1 is essential for murine CD4(+) T cell metabolic activation (2014), Biochim. Biophys. Acta, 1842, 1475-1482.
Organisms: Mus musculus
Natural substrates and products: acyl-CoA + sn-glycerol 3-phosphate -> CoA + lysophosphatidic acid
Function: malfunction (enzyme deficiency results in altered or dysfunctional mitochondria); physiological function (the enzyme is essential for the response to the increased metabolic demands associated with T cell activation)
Localisation: mitochondrion
Source tissue: helper T-lymphocyte (CD4+)
Names used: glycerol-3-phosphate acyltransferase-1; GPAT-1

Wendel, A.A.; Cooper, D.E.; Ilkayeva, O.R.; Muoio, D.M.; Coleman, R.A. Glycerol-3-phosphate acyltransferase (GPAT)-1, but not GPAT4, incorporates newly synthesized fatty acids into triacylglycerol and diminishes fatty acid oxidation (2013), J. Biol. Chem., 288, 27299-27306.
Organisms: Mus musculus
Protein: Gpam (Q61586)
Natural substrates and products: acyl-CoA + sn-glycerol 3-phosphate -> CoA + 1-acyl-sn-glycerol 3-phosphate (product: i.e. lysophosphatidic acid)
Function: malfunction (in hepatocytes, the absence of isoform GPAT-1, but not GPAT-4, increases fatty acid oxidation and increases ketogenesis during fasting); metabolism (isoform GPAT-1, but not GPAT-4, metabolizes fatty acid synthesized de novo from [14C]acetate and diverts fatty acids away from mitochondrial oxidation); physiological function (isoform GPAT1-/- hepatocytes are not able to incorporate de novo synthesized fatty acid into triacylglycerol but oxidize twice as much exogenous fatty acid as controls. The hepatic content of long-chain acylcarnitine in fasted Gpat1-/- mice is 3-fold higher than in controls. When compared with control and isoform Gpat-/- mice, after the fasting-refeeding protocol, Gpat1-/- hepatic triacylglycerol is depleted, and long-chain acylcarnitine content is 3.5fold higher)
Localisation: mitochondrion
Source tissue: hepatocyte; hepatocyte (primary hepatocyte)
Names used: glycerol-3-phosphate acyltransferase; GPAT-1 (isoform); GPAT-4 (isoform); GPAT1

Cooper, D.E.; Grevengoed, T.J.; Klett, E.L.; Coleman, R.A. Glycerol-3-phosphate acyltransferase isoform-4 (GPAT4) limits oxidation of exogenous fatty acids in brown adipocytes (2015), J. Biol. Chem., 290, 15112-15120.
Organisms: Mus musculus
Protein: Gpat4 (Q8K2C8)
Function: physiological function (the metabolic rate of Gpat4-/- mice fed a 45% fat diet is 12% higher than controls, and core body temperature is 1ΒΊC higher. A 45% fat diet increases the Gpat4-/- brown adipose tissue expression of peroxisome proliferator-activated receptor alpha target genes, Cpt1alpha, Pgc1alpha, and Ucp1, and brown adipose tissue mitochondria oxidize oleate and pyruvate at higher rates than controls. Gpat4-/- neonatal brown adipose tissue preadipocytes differentiated to adipocytes incorporate 33% less fatty acid into triacylglycerol and 46% more into the pathway of beta-oxidation)
Names used: GPAT4

Faris, R.; Weber, M.M.; Seeger, D.R.; Cavazos, D.; de Graffenried, L.; Murphy, E.J.; Jolly, C.A. Mitochondrial glycerol-3-phosphate acyltransferase-dependent phospholipid synthesis modulates phospholipid mass and IL-2 production in Jurkat T cells (2016), Lipids, 51, 291-301.
Organisms: Homo sapiens
Function: malfunction (enzyme deficiency results in an inherent defect in Jurkat T cell function and glycerophospholipid composition)
Localisation: mitochondrion
Source tissue: JURKAT cell
Names used: glycerol-3-phosphate acyltransferase; GPAM

Paya-Milans, M.; Venegas-Caleron, M.; Salas, J.J.; Garces, R.; Martinez-Force, E. Cloning, heterologous expression and biochemical characterization of plastidial sn-glycerol-3-phosphate acyltransferase from Helianthus annuus (2015), Phytochemistry, 111, 27-36.
Organisms: Helianthus annuus
Protein: PLSB (K9JTB0) (line CAS-6)
Substrates and products: oleoyl-[acyl-carrier protein] + sn-glycerol 3-phosphate -> acyl-carrier protein + 1-oleoyl-sn-glycerol 3-phosphate (most active acyl donor); palmitoyl-[acyl-carrier protein] + sn-glycerol 3-phosphate -> acyl-carrier protein + 1-palmitoyl-sn-glycerol 3-phosphate; stearoyl-[acyl-carrier protein] + sn-glycerol 3-phosphate -> acyl-carrier protein + 1-stearoyl-sn-glycerol 3-phosphate
KM: 0.00196 mM for palmitoyl-[acyl-carrier protein] (at pH 7.4 and 25°C); 0.00612 mM for stearoyl-[acyl-carrier protein] (at pH 7.4 and 25°C); 0.0078 mM for oleoyl-[acyl-carrier protein] (at pH 7.4 and 25°C); 0.659 mM for sn-glycerol 3-phosphate (at pH 7.4 and 25°C)
kcat: 0.00674 s-1 for stearoyl-[acyl-carrier protein] (at pH 7.4 and 25°C); 0.00944 s-1 for palmitoyl-[acyl-carrier protein] (at pH 7.4 and 25°C); 0.011 s-1 for sn-glycerol 3-phosphate (at pH 7.4 and 25°C); 0.0918 s-1 for oleoyl-[acyl-carrier protein] (at pH 7.4 and 25°C)
kcat/KM: 0.017 mM-1 s-1 for sn-glycerol 3-phosphate (at pH 7.4 and 25°C); 1.1 mM-1 s-1 for stearoyl-[acyl-carrier protein] (at pH 7.4 and 25°C); 4.82 mM-1 s-1 for palmitoyl-[acyl-carrier protein] (at pH 7.4 and 25°C); 11.8 mM-1 s-1 for oleoyl-[acyl-carrier protein] (at pH 7.4 and 25°C)
Localisation: chloroplast; plastid
Source tissue: cotyledon; leaf; stem
Subunits: x * 50000, His-tagged enzyme, SDS-PAGE
Molecular weight: 50000 Da (x * 50000, His-tagged enzyme, SDS-PAGE)
pH optimum: 6.9
Cloning: expressed in Escherichia coli XL1-Blue cells
Purification: His SpinTrap column chromatography
Names used: acyl-[acyl carrier protein]:sn-1-glycerol-3-phosphate acyltransferase; GPAT; PlsB; sn-glycerol-3-phosphate acyltransferase

Shockey, J.; Regmi, A.; Cotton, K.; Adhikari, N.; Browse, J.; Bates, P.D. Identification of Arabidopsis GPAT9 (At5g60620) as an essential gene involved in triacylglycerol biosynthesis (2016), Plant Physiol., 170, 163-179.
Organisms: Arabidopsis thaliana
Protein: GPAT9 (Q8GWG0)
Natural substrates and products: palmitoyl-CoA + sn-glycerol 3-phosphate -> CoA + 1-palmitoyl-sn-glycerol 3-phosphate
Function: malfunction (a knockout mutant of isoform GPAT9 demonstrates both male and female gametophytic lethality phenotypes); physiological function (the enzyme isoform GPAT-9 plays a role in essential membrane lipid synthesis. The enzyme is responsible for plant membrane lipid and oil biosynthesis)
Localisation: endoplasmic reticulum
Source tissue: seed; silique
Names used: glycerol-3-phosphate acyltransferase; GPAT-9

Du, M.; Liu, X.; Liu, X.; Yin, X.; Han, S.; Song, Q.; An, S. Glycerol-3-phosphate O-acyltransferase is required for PBAN-induced sex pheromone biosynthesis in Bombyx mori (2015), Sci. Rep., 5, 8110.
Organisms: Bombyx mori
Protein: Zhenzhu x Chunlei
Natural substrates and products: acyl-CoA + sn-glycerol 3-phosphate -> CoA + lysophosphatidic acid
Function: malfunction (enzyme knockdown significantly impairs the ability of females to attract males); physiological function (the enzyme is required for PBAN-induced sex pheromone biosynthesis and subsequent mating behavior in Bombyx mori)
Expression: up-regulated (the enzyme is expressed during the key periods of sex pheromone biosynthesis)
Source tissue: larva
Names used: glycerol-3-phosphate O-acyltransferase; GPAT

Baral, M.; Misra, N.; Panda, P.; Thirunavoukkarasu, M. In silico structural determination of gpat enzyme from Ostreococcus lucimarinus for biotechnological application of microalgal biofuel production (2012), Biotechnol. Biotechnol. Equip., 26, 2794-2800 .
Organisms: Ostreococcus sp. 'lucimarinus', Ostreococcus sp. 'lucimarinus' CCE9901
Protein: GpaT (A4RT23) [Ostreococcus sp. 'lucimarinus', Ostreococcus sp. 'lucimarinus' CCE9901]
Function: metabolism (the enzyme is involved in triacylglycerol biosynthetic pathway) [Ostreococcus sp. 'lucimarinus']
Application: energy production (the developed glycerol-3-phosphate acyltransferase model structure together with insights gained in the catalytic mechanism of the protein can serve as a valuable reference for biotechnological studies to optimize microalgal strains for enhanced biofuel production) [Ostreococcus sp. 'lucimarinus']
Names used: glycerol-3-phosphate acyltransferase [Ostreococcus sp. 'lucimarinus']; GPAT [Ostreococcus sp. 'lucimarinus']

Fitzpatrick, S.M.; Sorresso, G.; Haldar, D. Acyl-CoA sn-glycerol-3-phosphate O-acyltransferase in rat brain mitochondria and microsomes (1982), J. Neurochem., 39, 286-289 .
Organisms: Rattus norvegicus
Protein: Gpam (P97564), Gpat3 (Q4V8J4)
Localisation: microsome; mitochondrion
Source tissue: brain
Names used: acyl-CoA:sn-glycerol-3-phosphate O-acyltransferase

Huang, L.; Yu, L.; Li, Z.; Li, Y.; Yoon, K.; Hu, Q.; Yuan, L.; Han, D. Microalgal plastidial lysophosphatidic acid acyltransferase interacts with upstream glycerol-3-phosphate acyltransferase and defines its substrate selectivity via the two transmembrane domains (2020), Algal Res., 45, 101758 .
Organisms: Chlamydomonas reinhardtii
Protein: CHLRE_02g143000v5 (A0A2K3E3Z9)
Natural substrates and products: acyl-CoA + sn-glycerol 3-phosphate -> CoA + 1-acyl-sn-glycerol 3-phosphate; plastidial lysophosphatidic acid acyltransferase (CrLPAAT1, EC 2.3.1.51) is found to be interacting with the water-soluble plastidial glycerol-3-phosphate acyltransferase (CrGAPTcl) via its two transmembrane domains in vitro. The interaction between CrLPAAT1 and CrGPATcl can be negatively regulated by both the acyl-CoAs and lysophosphatidic acid in a dosage-dependent manner. Recombinant CrLPAAT1(wild-type) and CrLPAAT1(mut) and the control Trx-S-His6-tag protein in concentration gradients are incubated with the immobilized CrGPATcl, respectively. These recombinant proteins except CrGPATcl have the S tag and can be detected by anti-S tag antibody. Simultaneously, anti-CrGPATcl antibody is used for interaction detection in Western blotting. Kinetics of the CrLPAAT1-CrGPATcl interaction, overview. The stability of CrLPAAT1-CrGPATcl complex is inversely proportional to the concentrations of acyl donors used in the assays, and it is most sensitive to the high-concentration of C18:1 (n9)-CoA among various acyl donors
KM: kinetics of the CrLPAAT1-CrGPATcl interaction, overview
Function: metabolism (in microalgae, de novo biosynthesis of triacylglycerol (TAG) via the Kennedy pathway involves successive acylation of glycerol-3-phosphate (G-3-P) by glycerol-3-phosphate acyltransferase (GPAT, EC 2.3.1.15), lysophosphatidic acid acyltransferase (LPAAT, EC 2.3.1.51) and diacylglycerol acyltransferase (DGAT, EC 2.3.1.20). Microalgal plastidial lysophosphatidic acid acyltransferase (LPAAT1, EC 2.3.1.51) interacts with upstream glycerol-3-phosphate acyltransferase and defines its substrate selectivity via the two transmembrane domains. The interaction between LPAAT1 and GPATcl can be negatively regulated by both the acyl-CoAs and lysophosphatidic acid, regulation pattern, overview)
Localisation: chloroplast
pH optimum: 7.4 (assay at)
Temperature optimum: 37 °C (assay at)
Cloning: partial-length cDNA of CrGPATcl with the omitted coding sequence for the predicted chloroplast transit peptide (i.e. residues 1-20) is amplified from a cDNA library of Chlamydomonas reinhardtii, DNA and amino acid sequence determination and analysis, recombinant expression of His-tagged enzyme in Escherichia coli strain M15
Purification: recombinant His-tagged enzyme from Escherichia coli strain M15 by nickel affinity chromatography and ultrafiltration
Names used: CrGAPTcl; glycerol-3-phosphate acyltransferase; water-soluble plastidial glycerol-3-phosphate acyltransferase

Garcia-Fabiani, M.B.; Montanaro, M.A.; Stringa, P.; Lacunza, E.; Cattaneo, E.R.; Santana, M.; Pellon-Maison, M.; Gonzalez-Baro, M.R. Glycerol-3-phosphate acyltransferase 2 is essential for normal spermatogenesis (2017), Biochem. J., 474, 3093-3107 .
Organisms: Mus musculus
Protein: Gpat2 (Q14DK4)
Natural substrates and products: acyl-CoA + sn-glycerol 3-phosphate -> CoA + 1-acyl-sn-glycerol 3-phosphate
Function: malfunction (the gene is silenced in vivo by inoculating lentiviral particles carrying the sequence of a short-hairpin RNA targeting Gpat2 mRNA into mouse testis. Histological and gene expression analysis shows impaired spermatogenesis and arrest at the pachytene stage. The enzyme deficiency triggers apoptotic mechanisms and affects reproductive capacity); physiological function (glycerol-3-phosphate acyltransferases (GPAT) catalyze the first and rate-limiting step in the de novo glycerolipid synthesis. Glycerol-3-phosphate acyltransferase 2 is essential for normal spermatogenesis. GPAT is regulated by epigenetic mechanisms in combination with vitamin A derivatives, analysis of GPAT2 role in the developing male germ cells, overview. GPAT2 protein is necessary for the normal development of male gonocytes. GPAT2 is necessary to reach or to complete the pachytene stage in which GPAT2 interacts with MILI to synthesize piRNAs by the primary pathway)
Source tissue: carcinoma cell; germ cell; the GPAT2 isoform expression is restricted to male germ cells and cancer cells; testis (GPAT2 expression in mouse testis fluctuates during sexual maturation, Gpat2 expression in mouse testis is maximal at the pachytene stage)
Variants: the gene is silenced in vivo by inoculating lentiviral particles carrying the sequence of a short-hairpin RNA targeting Gpat2 mRNA into mouse testis, expression of 5 different shRNA-Gpat2 vectors, subcloning in HEK-293 cells. Histological and gene expression analysis shows impaired spermatogenesis and arrest at the pachytene stage. Defects in reproductive fitness are also observed, and the analysis of apoptosis-related gene expression demonstrates the activation of apoptosis in Gpat2-silenced germ cells. The decrease in germ cell number in shRNA-Gpat2 mice seminiferous tubules correlates with apoptosis activation, without retrotransposon derepression
Cloning: gene GPAT2
Names used: glycerol-3-phosphate acyltransferase 2; GPAT2

Quiroga, I.Y.; Pellon-Maison, M.; Suchanek, A.L.; Coleman, R.A.; Gonzalez-Baro, M.R. Glycerol-3-phosphate acyltransferases 3 and 4 direct glycerolipid synthesis and affect functionality in activated macrophages (2019), Biochem. J., 476, 85-99 .
Organisms: Mus musculus, Mus musculus C57Bl6/J
Protein: Gpat3 (Q8C0N2), Gpat4 (Q8K2C8) [Mus musculus, Mus musculus C57Bl6/J]
Natural substrates and products: acyl-CoA + sn-glycerol 3-phosphate -> CoA + 1-acyl-sn-glycerol 3-phosphate [Mus musculus, Mus musculus C57Bl6/J]
Substrates and products: palmitoyl-CoA + sn-glycerol 3-phosphate -> CoA + 1-palmitoyl-sn-glycerol 3-phosphate [Mus musculus, Mus musculus C57Bl6/J]
Metals and ions: Mg2+ (required) [Mus musculus]
Inhibitors (-): NEM (GPAT3 is a NEM-sensitive GPAT; GPAT4 is a NEM-sensitive GPAT) [Mus musculus]
Function: malfunction (the phagocytic capacity of Gpat3-/- and Gpat4-/- bone marrow-derived macrophages is impaired. Additionally, inhibiting fatty acid beta-oxidation reduces phagocytosis only partially, suggesting that lipid accumulation is not necessary for the energy requirements for phagocytosis) [Mus musculus]; malfunction (the phagocytic capacity of Gpat3-/- and Gpat4-/- bone marrow-derived macrophages is impaired. Additionally, inhibiting fatty acid beta-oxidation reduces phagocytosis only partially, suggesting that lipid accumulation is not necessary for the energy requirements for phagocytosis. Gpat4-/- bone marrow-derived macrophages express and release more pro-inflammatory cytokines and chemokines after macrophage activation) [Mus musculus]; metabolism (enzyme GPAT is involved in the glycerolipid synthesis, it is the first and rate-limiting enzyme of the pathway. Glycerolipid synthesis and GPAT3/GPAT4 activity are induced during macrophage activation. Macrophage activation stimulates lipid droplet formation and increases triacylglycerol and phospholipid content, after Kdo2-lipid A (KLA) activation) [Mus musculus]; physiological function (a role for GPAT4 in suppressing inflammatory responses. GPAT4 is required for enhanced glycerolipid synthesis in activated macrophages) [Mus musculus]; physiological function (GPAT3 is required for enhanced glycerolipid synthesis in activated macrophages) [Mus musculus]
Localisation: endoplasmic reticulum [Mus musculus]; membrane [Mus musculus]; microsome [Mus musculus]
Source tissue: macrophage (bone marrow-derived macrophages) [Mus musculus]
Variants: generation of Gpat4-/- mice in a C57BL6/J background [Mus musculus]
pH optimum: 7.4 (assay at) [Mus musculus]
Temperature optimum: 23 °C (assay at) [Mus musculus]
Cloning: gene GPAT3, quantitative real-time PCR expression analysis [Mus musculus]; gene GPAT4, quantitative real-time PCR expression analysis [Mus musculus]
Names used: glycerol-3-phosphate acyltransferase 3 [Mus musculus]; glycerol-3-phosphate acyltransferase 4 [Mus musculus]; GPAT3 [Mus musculus]; GPAT4 [Mus musculus]

Lee, J.; Ridgway, N. Substrate channeling in the glycerol-3-phosphate pathway regulates the synthesis, storage and secretion of glycerolipids (2020), Biochim. Biophys. Acta, 1865, 158438 .
Organisms: Homo sapiens, Mus musculus
Protein: GPAT3 (Q53EU6), GPAT2 (Q6NUI2), GPAT4 (Q86UL3), GPAM (Q9HCL2) [Homo sapiens]; Gpat2 (Q14DK4), Gpam (Q61586), Gpat3 (Q8C0N2), Gpat4 (Q8K2C8) [Mus musculus]
Natural substrates and products: acyl-CoA + sn-glycerol 3-phosphate -> CoA + 1-acyl-sn-glycerol 3-phosphate [Mus musculus, Homo sapiens]
Substrates and products: acyl-CoA + sn-glycerol 3-phosphate -> CoA + 1-acyl-sn-glycerol 3-phosphate (acyl-CoA specificity of GPAT1 is 16:0 > 18:0 > 18:1) [Mus musculus, Homo sapiens]; acyl-CoA + sn-glycerol 3-phosphate -> CoA + 1-acyl-sn-glycerol 3-phosphate (GPAT2 shows no acyl-CoA specificity) [Mus musculus, Homo sapiens]; acyl-CoA + sn-glycerol 3-phosphate -> CoA + 1-acyl-sn-glycerol 3-phosphate (GPAT3 shows a specificity for 16:0, 18:1, 18:2 acyl-CoAs) [Mus musculus, Homo sapiens]; acyl-CoA + sn-glycerol 3-phosphate -> CoA + 1-acyl-sn-glycerol 3-phosphate (GPAT4 shows no acyl-CoA specificity) [Mus musculus, Homo sapiens]
Inhibitors (-): N-ethylmaleimide [Homo sapiens, Mus musculus]
Function: malfunction (Gpat3-/- mice have about 80% reduction in GPAT activity in white adipose tissue, are resistant to weight gain and have improved insulin sensitivity in response to a high-fat diet. In enterocytes from Gpat3-/- mice, excess fatty acids are oxidized and esterified to cholesterol, which are stored and secreted in chylomicrons. Gpat3-/- mice fed a high-fat diet have decreased weight gain, fat mass and enlarged livers, indicating an important role in fatty acid storage in white adipose tissue. Liver enlargement in Gpat3-/- mice is due to cholesterol ester storage resulting from dysregulation of intestinal cholesterol secretion. Overexpression of endoplasmic reticulum-localized GPAT3 or GPAT4 in cultured cells does not affect incorporation of exogenous fatty acids into the major phospholipid classes) [Mus musculus]; malfunction (overexpression of endoplasmic reticulum-localized GPAT3 or GPAT4 in cultured cells does not affect incorporation of exogenous fatty acids into the major phospholipid classes) [Homo sapiens]; malfunction (overexpression of GPAT1 in CHO, HEK-293 and primary rodent hepatocytes is sufficient to increase fatty acid incorporation into triglycerides and phospholipids. Gpat1-/- mice have a severe block in hepatic de novo synthesis of total phospholipids. Knockout of GPAT1 activity in cardiomyocytes and hepatocytes increases the arachidonate and oleate content of phosphocholine and phosphoethanolamine. Gpat1-/- mice are less susceptible to carcinogen-induced liver tumorigenesis. Gpat1-/- mice fed a high-sucrose diet to stimulate de novo lipogenesis have a 50% reduction in hepatic and plasma triglycerides, increased hepatic content of long-chain acylcarnitines and reduced very low density lipoprotein (VLDL) secretions. Liver-specific adenoviral expression of GPAT1 results in triglycerides and diacylglycerol accumulation, decreased fatty acid beta-oxidation, and hyperlipidemia) [Mus musculus]; malfunction (overexpression of GPAT1 in CHO, HEK-293 and primary rodent hepatocytes is sufficient to increase fatty acid incorporation into triglycerides and phospholipids. Knockout of GPAT1 activity in cardiomyocytes and hepatocytes increases the arachidonate and oleate content of phosphocholine and phosphoethanolamine) [Homo sapiens]; malfunction (the liver and brown adipose tissue of Gpat4-/- mice have a 65% reduction in NEM-sensitive GPAT activity, but activity in white adipose tissue is unaffected due to high levels of GPAT3 expression. Female Gpat4-/- mice fed a high-fat diet have increased PPARgamma-mediated Ucp1 expression and thermogenesis in brown adipose tissue resulting from elevated acyl-CoAs due to diminished esterification. Incorporation of exogenous oleate into phospholipid is unaffected in tissues of Gpat4-/- mice. Overexpression of endoplasmic reticulum-localized GPAT3 or GPAT4 in cultured cells does not affect incorporation of exogenous fatty acids into the major phospholipid classes) [Mus musculus]; metabolism (substrate channeling in the glycerol-3-phosphate pathway regulates the synthesis, storage and secretion of glycerolipids. The successive acylation of glycerol-3-phosphate (G3P) by glycerol-3-phosphate acyltransferases and acylglycerol-3-phosphate acyltransferases produces phosphatidic acid (PA), a precursor for CDP-diacylglycerol-dependent phospholipid synthesis. PA is further dephosphorylated by LIPINs to produce diacylglycerol (DG), a substrate for the synthesis of triglyceride (TG) by DG acyltransferases and a precursor for phospholipid synthesis via the CDP-choline and CDP-ethanolamine (Kennedy) pathways. The channeling of fatty acids into TG for storage in lipid droplets and secretion in lipoproteins or phospholipids for membrane biogenesis is dependent on isoform expression, activity and localization of G3P pathway enzymes, as well as dietary and hormonal and tissue-specific factors. Mechanisms that control partitioning of substrates into lipid products of the G3P pathway, overview) [Mus musculus, Homo sapiens]
Function: physiological function (GPAT1 dictates fatty acid composition at the level of AGPATs or by acyl-chain remodeling by lysophospholipid acyltransferases (LPLATs). GPAT1 determines the metabolic fate of exogenous fatty acids) [Mus musculus, Homo sapiens]; physiological function (isozyme GPAT3 is primarily involved in triglyceride (TG) storage in adipocytes. Contribution of GPATs to acyl-CoA partitioning into glycerolipid synthesis and beta-oxidation) [Mus musculus]; physiological function (isozyme GPAT3 is primarily involved in triglyceride (TG) storage in adipocytes. Contribution of GPATs to acyl-CoA partitioning into glycerolipid synthesis and beta-oxidation, overview) [Homo sapiens]; physiological function (isozyme GPAT4 is a primary contributor to lysophosphatidic acid synthesis in liver and brown adipose tissue. Contribution of GPATs to acyl-CoA partitioning into glycerolipid synthesis and beta-oxidation) [Homo sapiens]; physiological function (isozyme GPAT4 is a primary contributor to lysophosphatidic acid synthesis in liver and brown adipose tissue. Contribution of GPATs to acyl-CoA partitioning into glycerolipid synthesis and beta-oxidation. GPAT4 expression and high-fat diet-induced insulin resistance are linked to altered levels of palmitate-enriched phosphatidic acid and diacylglycerol and altered mTORC2) [Mus musculus]
Expression: up-regulated (isozyme Gpat3 mRNA is increased about 60fold during 3T3-L1 differentiation as a result of transcriptional activation by peroxisome proliferator-activated receptor gamma (PPARgamma)) [Mus musculus]
Localisation: endoplasmic reticulum membrane [Mus musculus, Homo sapiens]; microsome [Mus musculus, Homo sapiens]; mitochondrial outer membrane [Mus musculus, Homo sapiens]; in most tissues, GPAT3 and/or GPAT4 activity in the endoplasmic reticulum is 10fold greater than mitochondrial activity [Mus musculus, Homo sapiens]
Source tissue: 3T3-L1 cell [Mus musculus]; adipocyte [Mus musculus, Homo sapiens]; brain [Mus musculus, Homo sapiens]; brown adipose tissue [Mus musculus, Homo sapiens]; colon [Mus musculus, Homo sapiens]; heart [Mus musculus, Homo sapiens]; intestine [Mus musculus, Homo sapiens]; kidney [Mus musculus, Homo sapiens]; liver [Mus musculus, Homo sapiens]; lung [Mus musculus, Homo sapiens]; lung (lowest expression level) [Mus musculus]; expression pattern of GPAT isozymes, overview [Mus musculus, Homo sapiens]; muscle [Mus musculus, Homo sapiens]; skeletal muscle [Mus musculus, Homo sapiens]; small intestine [Mus musculus, Homo sapiens]; testis [Mus musculus, Homo sapiens]; white adipose tissue [Mus musculus, Homo sapiens]; white adipose tissue (highest expression level) [Mus musculus]
Post-translational modification: phosphoprotein (in 3T3-L1 adipocytes, GPAT3 and GPAT4 activity is stimulated by insulin-dependent phosphorylation of serine and threonine residues) [Mus musculus]
Variants: changes in GPAT4 activity in overexpressing Cos-7 cells and knockout mice [Mus musculus]
Names used: AGPAT6 (fomerly) [Mus musculus, Homo sapiens]; glycerol-3-phosphate acyltransferase [Mus musculus, Homo sapiens]; GPAT1 [Mus musculus, Homo sapiens]; GPAT2 [Mus musculus, Homo sapiens]; GPAT3 [Mus musculus, Homo sapiens]; GPAT4 [Mus musculus, Homo sapiens]

Niu, Y.F.; Wang, X.; Hu, D.X.; Balamurugan, S.; Li, D.W.; Yang, W.D.; Liu, J.S.; Li, H.Y. Molecular characterization of a glycerol-3-phosphate acyltransferase reveals key features essential for triacylglycerol production in Phaeodactylum tricornutum (2016), Biotechnol. Biofuels, 9, 60 .
Organisms: Phaeodactylum tricornutum, Phaeodactylum tricornutum CCAP 1055/1
Protein: PHATRDRAFT_42446 (B7FRB8) [Phaeodactylum tricornutum, Phaeodactylum tricornutum CCAP 1055/1]
Natural substrates and products: acyl-CoA + sn-glycerol 3-phosphate -> CoA + 1-acyl-sn-glycerol 3-phosphate [Phaeodactylum tricornutum, Phaeodactylum tricornutum CCAP 1055/1]
Function: malfunction (changes in fatty acid composition regulated by overexpression of GPAT, changes in fatty acid composition in transgenic and wild-type microalgae, overview) [Phaeodactylum tricornutum]; metabolism (glycerol-3-phosphate acyltransferase (GPAT) is the critical enzyme that catalyzes the first step of triacylglycerol (TAG) formation, it is involved in the lipid metabolism of the diatom) [Phaeodactylum tricornutum]
Localisation: chloroplast [Phaeodactylum tricornutum]; subcellular localization analysis, overview [Phaeodactylum tricornutum]
Variants: enzyme overexpression in Phaeodactylum tricornutum leads to production of volumes of oil bodies and twofold increased neutral lipid content. Fatty acid composition is analyzed by GC-MS, which shows significantly higher proportion of unsaturated fatty acids compared to wild-type [Phaeodactylum tricornutum]
Cloning: enzyme cloning and overexpression in Phaeodactylum tricornutum strain CCMP2561, PtGPAT cDNA is fused between the fucoxanthin chlorophyll a/c binding protein (fcp) fcpC promoter and fcpA terminator of Phaeodactylum tricornutum. Furthermore, an Omega leader sequence is added before the coding region of PtGPAT for enhancing its translation. A c-Myc tag is also fused to the C-terminal of PtGPAT, quantitative real-time RT-PCR expression analysis [Phaeodactylum tricornutum]
Names used: glycerol-3-phosphate acyltransferase [Phaeodactylum tricornutum]; GPAT [Phaeodactylum tricornutum]; gpt1 [Phaeodactylum tricornutum]; PHATRDRAFT_42446 [Phaeodactylum tricornutum]; PtGPAT [Phaeodactylum tricornutum]

Zhang, L.; Luo, H.; Zhao, Y.; Chen, X.; Huang, Y.; Yan, S.; Li, S.; Liu, M.; Huang, W.; Zhang, X.; Jin, W. Maize male sterile 33 encodes a putative glycerol-3-phosphate acyltransferase that mediates anther cuticle formation and microspore development (2018), BMC Plant Biol., 18, 318 .
Organisms: Zea mays
Protein: LOC103648202 (A0A1D6F8B0), A0A1D6JQM9 (LOC103648202 (A0A1D6F8B0): MS33; A0A1D6JQM9: SA1)
Natural substrates and products: acyl-CoA + sn-glycerol 3-phosphate -> CoA + 1-acyl-sn-glycerol 3-phosphate
Function: evolution (phylogenetic analysis of MS33); malfunction (the enzyme mutant plants show substantial reduction in wax and cutin in ms33 anthers compared to wild-type. The maize male-sterile mutant shrinking anther 1 (sa1), which is allelic to the classic mutant male sterile 33 (ms33), displays defective anther cuticle development and premature microspore degradation. Male-sterile mutant sa1 phenotype compared to wild-type, overview. Female fertility is not affected in sa1, but the microspores of sa1 appear irregular, the anther layers appear collapsed, and the microspores are defective. At the mature pollen grain stage, in wild-type anthers, many pollen grains are present in the anther locule, whereas in sa1 anthers, no pollen grains are observed, and only some residual debris remain. Comparison of cutin and wax compositions of wild-type and mutant enzymes); physiological function (enzyme MS33 (SA1) may play an essential role in anther cuticle and pollen grain/microspore development by affecting lipid polyester biosynthesis in maize. MS33 affects the expression of genes involved in wax and cutin biosynthesis)
Source tissue: anther (the enzyme is preferentially expressed in tapetal cells during anther development. Strong MS33 expression is detected in the tapetum from pre-meiosis to the binucleate stage); anther (the enzyme is preferentially expressed in tapetal cells during anther development. Strong MS33 expression is detected in the tapetum from pre-meiosis to the binucleate stage. Strong MS33 expression is detected in the tapetum from pre-meiosis to the binucleate stage); leaf; quantitative PCR enzyme expression analysis, MS33 expression is dramatically stimulated in developing anthers, reaching a peak at the tetrad stage; root; stem; tapetum
Variants: mutant ms33 is allelic to mutant sa1, male-sterile mutant sa1 phenotype compared to wild-type, overview
Cloning: gene MS33 or SA1, map-based cloning and gene structure of SA1/MS33, DNA and amino acid sequence determination and analysis, phylogenetic analysis of MS33, quantitative PCR enzyme expression analysis
Names used: glycerol-3-phosphate acyltransferase; GPAT; MS33; SA1

Keenan, K.A.; Grove, T.J.; Oldham, C.A.; OBrien, K.M. Characterization of mitochondrial glycerol-3-phosphate acyltransferase in notothenioid fishes (2017), Comp. Biochem. Physiol. B, 204, 9-26 .
Organisms: Chaenocephalus aceratus, Eleginops maclovinus, Notothenia coriiceps
Protein: A0A288TFU7 [Chaenocephalus aceratus]; A0A288TG42 [Eleginops maclovinus]; A0A288TG08 [Notothenia coriiceps]
Natural substrates and products: acyl-CoA + sn-glycerol 3-phosphate -> CoA + 1-acyl-sn-glycerol 3-phosphate [Chaenocephalus aceratus, Notothenia coriiceps, Eleginops maclovinus]
Localisation: mitochondrial outer membrane [Chaenocephalus aceratus, Notothenia coriiceps, Eleginops maclovinus]
Source tissue: heart ventricle [Chaenocephalus aceratus, Notothenia coriiceps, Eleginops maclovinus]; liver [Chaenocephalus aceratus, Notothenia coriiceps, Eleginops maclovinus]; quantitative expression analysis of GPAT1 compared to other GPAT isozymes, overview [Chaenocephalus aceratus, Notothenia coriiceps, Eleginops maclovinus]
Cloning: gene GPAT1, DNA and amino acid sequence determination and analysis, sequence comparisons and phylogenetic tree, quantitative real-time PCR expression analysis [Chaenocephalus aceratus, Notothenia coriiceps, Eleginops maclovinus]
Names used: GPAT1 [Chaenocephalus aceratus, Notothenia coriiceps, Eleginops maclovinus]; mitochondrial glycerol-3-phosphate acyltransferase [Chaenocephalus aceratus, Notothenia coriiceps, Eleginops maclovinus]